EC 4.2.3.112: (+)-alpha-terpineol synthase (BRENDA)
Reaction: geranyl diphosphate + H2O = (+)-alpha-terpineol + diphosphate
Class: Lyases > Carbon-oxygen lyases > Acting on phosphates
Synonyms: monoTPS1
KEGG pathways: Biosynthesis of secondary metabolites; Monoterpenoid biosynthesis

Jones, C.G.; Keeling, C.I.; Ghisalberti, E.L.; Barbour, E.L.; Plummer, J.A.; Bohlmann, J. Isolation of cDNAs and functional characterisation of two multi-product terpene synthase enzymes from sandalwood, Santalum album L (2008), Arch. Biochem. Biophys., 477, 121-130.
Organisms: Santalum album
Substrates and products: geranyl diphosphate -> (+)-alpha-terpineol + diphosphate (product: products are 44% (+)-alpha-terpineol and 33.6% (-)-limonene, along with small quantities of linalool, myrcene, alpha-pinene, (+)-sabinene and geraniol); enzyme additionally produces beta-bisabolene from (E,E)-farnesyl diphosphate, with low efficiency
Metals and ions: Mg2+ (or Mn2+, required); Mn2+ (or Mg2+, required)
Subunits: x * 66000, SDS-PAGE
Molecular weight: 66000 Da (x * 66000, SDS-PAGE)
Cloning: expression in Escherichia coli
Names used: monoTPS1

Xie, J.; Deng, L.; Zhou, Y.; Yao, S.; Zeng, K. Analysis of changes in volatile constituents and expression of genes involved in terpenoid metabolism in oleocellosis peel (2018), Food Chem., 243, 269-276 .
Organisms: Citrus sp.
Natural substrates and products: geranyl diphosphate + H2O -> alpha-terpineol + diphosphate
Substrates and products: geranyl diphosphate + H2O -> alpha-terpineol + diphosphate (the stereochemistry is not specified in the publication)
Function: malfunction (oleocellosis is a serious physiological disorder in citrus fruit that mainly results in appearance and quality deterioration. Large changes in the volatile profiles and gene expression in terpenoid metabolism are observed in oleocellosis peels compared to healthy ones. For gene expressions in terpenoid metabolism, the upregulated genes aldehyde dehydrogenase (NAD+) (ALDH) and the downregulated genes beta-caryophyllene synthase 1 (BCS1), alpha-terpineol synthase 2 (TES2), and myrcene synthase (MS) are the main differences in oleocellosis peels)
Expression: down-regulated (the enzyme encoded by TES2 gene is significantly downregulated in oleocellosis, a Citrus physiological disorder)
Source tissue: fruit peel
Cloning: gene TES2, quantitative expression analysis
Names used: alpha-terpineol synthase 2; TES2